Drug: Tildrakizumab (USAN)
KEGG drug D10400
Also called: Tildrakizumab (genetical recombination) (JAN); Tildrakizumab-asmn; Ilumya (TN)

## Properties
Formula: C6426H9918N1698O2000S46
Exact mass: 144345.3728
Mol weight: 144434.76
Type: Peptide Monoclonal antibody

## Efficacy
Antipsoriatic, Immunosuppressant, Anti-IL-23 antibody

## Diseases
Plaque psoriasis

## Targets
IL23A

## Pathways of the targets
Cytokine-cytokine receptor interaction (hsa04060)

## Class
Immunological agent
DG02019  Interleukin inhibitor

## Classification
Anatomical Therapeutic Chemical (ATC) classification > L ANTINEOPLASTIC AND IMMUNOMODULATING AGENTS > L04 IMMUNOSUPPRESSANTS > L04A IMMUNOSUPPRESSANTS > L04AC Interleukin inhibitors > L04AC17 Tildrakizumab
USP drug classification > Immunological Agents > Immunological Agents, Other > Interleukin Blockers > Tildrakizumab
Therapeutic category of drugs in Japan > 3  Agents affecting metabolism > 39  Other agents affecting metabolism > 399  Miscellaneous > 3999  Others
Drug groups > Immunological agent > DG02019  Interleukin inhibitor
Target-based classification of drugs > Signaling molecules and receptors > Cytokines > Interleukins > IL23A
New drug approvals in the USA [br08319.html] > New molecular entities and new therapeutic biological products
New drug approvals in Europe [br08329.html] > European public assessment reports (EPAR) authorised medicine
New drug approvals in Japan [br08318.html] > Drugs with new active ingredients
New drug approvals in the USA, Europe and Japan [br08328.html] > Approval dates by FDA, EMA and PMDA

## Comment
Treatment of immunologically mediated inflammatory disorders
Therapeutic category: 3999
ATC code: L04AC17
Product: D10400<JP/US>

## Cross-references
CAS: 1326244-10-3
PubChem: 172232493
